Coenzyme F420 biosynthesis in Streptomyces coelicolor (strain ATCC BAA-471 / A3(2) / M145)

Class: Cofactor biosynthesis

Member: Phosphoenolpyruvate transferase, gene fbiA (SCO3036), UniProt Q9KZK9, EC 2.7.8.28
  enolpyruvoyl-2-diphospho-5'-guanosine + 7,8-didemethyl-8-hydroxy-5-deazariboflavin = dehydro coenzyme F420-0 + GMP + H(+) [RHEA:27510]
  Cofactors: Mg(2+)
  Evidence for the pathway: by sequence model
Member: Bifunctional F420 biosynthesis protein FbiB, gene fbiB (SCO3037), UniProt Q9KZK8, EC 6.3.2.31, 6.3.2.34, 1.3.8.17
  oxidized coenzyme F420-0 + GTP + L-glutamate = oxidized coenzyme F420-1 + GDP + phosphate + H(+) [RHEA:30555]
  oxidized coenzyme F420-0 + FMN + H(+) = dehydro coenzyme F420-0 + FMNH2 [RHEA:60360]
  oxidized coenzyme F420-1 + GTP + L-glutamate = oxidized coenzyme F420-2 + GDP + phosphate + H(+) [RHEA:30523]
  Cofactors: Mg(2+), Mn(2+), K(+)
  Evidence for the pathway: by sequence model
Member: Phosphoenolpyruvate guanylyltransferase, gene fbiD (SCO5557.1), UniProt Q9ZBS2, EC 2.7.7.105
  phosphoenolpyruvate + GTP + H(+) = enolpyruvoyl-2-diphospho-5'-guanosine + diphosphate [RHEA:30519]
  Evidence for the pathway: by sequence model
